A biochemical reaction

## Equation
2-Oxo-6-methylthiohexanoic acid + Acetyl-CoA + H2O <=> 2-(4'-Methylthio)butylmalic acid + CoA

## Compounds
  H2O (C00001, H2O)
  CoA (C00010, C21H36N7O16P3S)
  Acetyl-CoA (C00024, C23H38N7O17P3S)
  2-Oxo-6-methylthiohexanoic acid (C17216, C7H12O3S)
  2-(4'-Methylthio)butylmalic acid (C17218, C9H16O5S)

## Substrate-product pairs
  CoA / Acetyl-CoA (RC00004)
  2-Oxo-6-methylthiohexanoic acid / 2-(4'-Methylthio)butylmalic acid (RC00067)

## Pathways
  Glucosinolate biosynthesis (map00966)
  2-Oxocarboxylic acid metabolism (map01210)

Name of this reaction: acetyl-CoA:6-methylthio-2-oxohexanoate C-acetyltransferase (thioester-hydrolysing, carboxymethyl-forming)
KEGG reaction R08627

## Enzymes
  methylthioalkylmalate synthase (EC 2.3.3.17)

## Orthologs
  methylthioalkylmalate synthase 3 (MAM3, IMS2, K15742): Arabidopsis IMS2
